ModelSEED model template for Gram-positive bacteria, version 7. Each reaction is followed by the functional roles that bring it into a model.

H2O + Acetamide => NH3 + Acetate (rxn00231; conditional)
  requires: Aliphatic amidase amiE (EC 3.5.1.4)
ATP + NH3 + Undecaprenyl-diphospho-N-acetylmuramoyl-(N-acetylglucosamine)-L-alanyl-D-glutamyl-L-lysyl-D-alanyl-D-alanine => ADP + Phosphate + H+ + Undecaprenyl-diphospho-N-acetylmuramoyl-(N-acetylglucosamine)-L-alanyl-D-glutaminyl-L-lysyl-D-alanyl-D-alanine (rxn03406; conditional)
  requires: Glutamine synthetase type I (EC 6.3.1.2)
ATP + NH3 + Undecaprenyl-diphospho-N-acetylmuramoyl--N-acetylglucosamine-L-ala-D-glu-meso-2-6-diaminopimeloyl-D-ala-D-ala => ADP + Phosphate + H+ + Undecaprenyl-diphospho-N-acetylmuramoyl-(N-acetylglucosamine)-L-alanyl-D-glutaminyl-meso-2,6-diaminopimeloyl-D-alanyl-D-alanine (rxn03409; conditional)
  requires: Glutamine synthetase type I (EC 6.3.1.2)
H2O + Cyanate => Carbamate (rxn05063; conditional)
NH3 [extracellular] <=> NH3 [cytosol] (rxn05466; universal)
  requires: Ammonium transporter OR (Ammonium transporter family AND cation transporters (Na(+), K(+), Ca(2+), NH4(+), etc.) AND Putative ammonium transporter MJ1343 AND Ammonia permease AND Ammonia transporter AND ammonium transporter family protein)
NADH [cytosol] + H+ [cytosol] + Nitrous oxide [extracellular] => H2O [cytosol] + NAD [cytosol] + N2 [extracellular] (rxn11937; conditional)
  requires: Nitrous-oxide reductase (EC 1.7.99.6)
H2O + Allantoin <=> Allantoate (rxn01748; conditional)
  requires: Allantoinase (EC 3.5.2.5)
H+ [extracellular] + Nitrite [extracellular] <=> H+ [cytosol] + Nitrite [cytosol] (rxn05625; conditional)
  requires: formate/nitrite transporter family protein OR Nitrate/nitrite transporter OR Formate/nitrite family of transporters OR Nitrate/nitrite transporter NarK OR Nitrate/nitrite transporter NarK/U OR Nitrate/nitrite transporter NarT OR Nitrate/nitrite transporter NarU OR Nitrate/nitrite transporter NarK/U 1 OR Nitrate transporter NasA OR Nitrite transporter NirC OR Nitrate/nitrite transporter CHU_1319, NarK/U family
H+ [extracellular] + Nitrate [extracellular] => H+ [cytosol] + Nitrate [cytosol] (rxn05627; conditional)
  requires: Nitrate/nitrite transporter OR Nitrate/nitrite transporter NarK OR Nitrate/nitrite transporter NarK/U OR Nitrate/nitrite transporter NarT OR Nitrate/nitrite transporter NarU OR Nitrate/nitrite transporter NarK/U 1 OR Nitrate transporter NasA OR Nitrate/nitrite transporter CHU_1319, NarK/U family OR Uncharacterized MFS-type transporter MSMEG_0433, NarK/U family
Urea [extracellular] <=> Urea [cytosol] (rxn05667; conditional)
  requires: Eukaryotic-type low-affinity urea transporter OR Urea channel UreI
H+ [extracellular] + Allantoin [extracellular] <=> H+ [cytosol] + Allantoin [cytosol] (rxn05682; conditional)
  requires: Cytosine/purine/uracil/thiamine/allantoin permease family protein OR Allantoin permease

These steps belong to the pathway Nitrogen Metabolism.